Fluorouracil
Chlorocebus, Comparative Toxicogenomics Database, MeSH D005472

Effects on cell and tissue processes:
- Fluorouracil results in decreased cell population proliferation, in Kidney, Epithelial Cells, Cell Line (PMID 25824412)
